ginsenoside Rc
Homo sapiens, Comparative Toxicogenomics Database, MeSH C044462

Interactions in context:
- ginsenoside Rc binds to and results in decreased activity of SLCO1B3 protein (PMID 25297453)

Effects on cell and tissue processes:
- ginsenoside Rc results in decreased cell-cell signaling, in Human Umbilical Vein Endothelial Cells, Cell Line (PMID 11488454)
